Relations of Homo sapiens KCNA1 in Comparative Toxicogenomics Database, through Pathway Commons
This database curates links between chemicals and genes. Its gene-to-gene pairs are inferred by rule, often only because both genes are linked to the same chemical, so the cited papers may not show a direct effect.

KCNA1 has its expression controlled by NOG [PMID 27188386].
KCNA1 has its state changed by SLC22A1 [PMID 9260930, 9830022, 12440152, 16006492, 21256917, 21513783 and 7 more]; SLC22A16 [PMID 15963465, 25792741]; SLC22A2 [PMID 9260930, 9830022, 12440152, 16006492, 17220237, 19605544 and 7 more]; SLC22A3 [PMID 9830022, 10966924, 21256917, 25792741]; SLC22A4 [PMID 25792741, 27504015]; SLC47A1 [PMID 19172157, 25792741, 27450509, 27989701, 32305507]; SLC47A2 [PMID 25792741, 27989701, 28629854, 32305507].
KCNA1 is affected by CGP 52608 [PMID 28238834]; Resveratrol [PMID 23557933]; arsenite(3-) [PMID 23974009]; benzo[a]pyrene [PMID 27901495, 32234424]; bis(2-ethylhexyl) phthalate [PMID 31163220]; bisphenol F [PMID 31601247]; cadmium dichloride [PMID 12160620, 33453195]; cyclosporin A [PMID 20106945, 33631201]; diazinon [PMID 22964155]; dorsomorphin [PMID 27188386]; entinostat [PMID 26272509, 27188386]; fulvestrant [PMID 31601247]; methylmercury chloride [PMID 28001369]; naphthoquinone [PMID 23811387]; nickel atom [PMID 25583101]; tetraethylammonium [PMID 25792741]; trichostatin A [PMID 24935251]; triclosan [PMID 30510588]; valproic acid [PMID 23179753, 25192806, 25979313, 26272509, 27188386, 28001369].
KCNA1 is in a complex with RORA.